Left side:
- taurochenodeoxycholate 3-sulfate (inside): CHEBI:166912; formula C26H43NO9S2, charge -2; SMILES C[C@H](CCC(=O)NCCS(=O)(=O)[O-])[C@H]1CC[C@H]2[C@@H]3[C@H](O)C[C@@H]4C[C@H](OS(=O)(=O)[O-])CC[C@]4(C)[C@H]3CC[C@]12C
- ATP [ATP(4−)]: CHEBI:30616; formula C10H12N5O13P3, charge -4; SMILES Nc1ncnc2c1ncn2[C@@H]1O[C@H](COP(=O)([O-])OP(=O)([O-])OP(=O)([O-])[O-])[C@@H](O)[C@H]1O
- H2O [water]: CHEBI:15377; formula H2O, charge 0; SMILES O
Right side:
- taurochenodeoxycholate 3-sulfate (outside): CHEBI:166912; formula C26H43NO9S2, charge -2; SMILES C[C@H](CCC(=O)NCCS(=O)(=O)[O-])[C@H]1CC[C@H]2[C@@H]3[C@H](O)C[C@@H]4C[C@H](OS(=O)(=O)[O-])CC[C@]4(C)[C@H]3CC[C@]12C
- ADP [ADP(3−)]: CHEBI:456216; formula C10H12N5O10P2, charge -3; SMILES Nc1ncnc2c1ncn2[C@@H]1O[C@H](COP(=O)([O-])OP(=O)([O-])[O-])[C@@H](O)[C@H]1O
- phosphate [hydrogenphosphate]: CHEBI:43474; formula HO4P, charge -2; SMILES O=P([O-])([O-])O
- H(+) [hydron]: CHEBI:15378; formula H, charge 1; SMILES [H+]
Reaction SMILES (left to right): [H][C@@]12C[C@H](OS(=O)(=O)[O-])CC[C@]1(C)[C@@]1([H])CC[C@@]3(C)[C@@]([H])(CC[C@]3([H])[C@H](C)CCC(=O)NCCS(=O)(=O)[O-])[C@]1([H])[C@H](O)C2.NC1=NC=NC2=C1N=CN2[C@@H]1O[C@H](COP(=O)([O-])OP(=O)([O-])OP(=O)([O-])[O-])[C@@H](O)[C@H]1O.[H]O[H]>>[H][C@@]12C[C@H](OS(=O)(=O)[O-])CC[C@]1(C)[C@@]1([H])CC[C@@]3(C)[C@@]([H])(CC[C@]3([H])[C@H](C)CCC(=O)NCCS(=O)(=O)[O-])[C@]1([H])[C@H](O)C2.NC1=NC=NC2=C1N=CN2[C@@H]1O[C@H](COP(=O)([O-])OP(=O)([O-])[O-])[C@@H](O)[C@H]1O.O=P([O-])([O-])O.[H+]
Status: approved, transport across a membrane, chemically balanced.

Enzymes curated in Swiss-Prot (3 proteins, 3 organisms):
- Rattus norvegicus (Rat): Abcc3, ATP-binding cassette sub-family C member 3 (O88563; physiological direction left-to-right; experimental; PMID:10644759)
- Homo sapiens (Human): ABCC3, ATP-binding cassette sub-family C member 3 (O15438; physiological direction left-to-right; by similarity)
- Mus musculus (Mouse): Abcc3, ATP-binding cassette sub-family C member 3 (B2RX12; physiological direction left-to-right; by similarity)

Literature: PMID:10644759

These participants make up RHEA:66176: taurochenodeoxycholate 3-sulfate(in) + ATP + H2O = taurochenodeoxycholate 3-sulfate(out) + ADP + phosphate + H(+)
